Organism: Streptococcus suis 05ZYH33
Source: RegPrecise 3
Regulator type: Transcription factor
Regulation mode: activator
Size: 2 genes in 1 operons
Method: comparative genomics reconstruction; positions are relative to the first gene's start codon

Regulated operons:
Operon metE-metF
  Sites: TTCATAGATAAAATCTATACC at -237 (score 4.7); GTTATAGTCAAAAGTTATACC at -101 (score 4.8)
  metE (SSU05_1774): 5-methyltetrahydropteroyltriglutamate--homocysteine methyltransferase (EC 2.1.1.14)
  metF (SSU05_1775): 5,10-methylenetetrahydrofolate reductase (EC 1.5.1.20)

Regulon: HomR regulon
Biological process: Methionine metabolism; Cysteine metabolism
Effector: O-acetyl-L-serine
Regulator family: LysR
Regulog: HomR - Streptococcaceae
